Target: RXFP1
Class: G protein-coupled receptor
Family: Relaxin family peptide receptors
Genes: human RXFP1; mouse Rxfp1; rat Rxfp1

Ligands:
1. Endogenous: relaxin [RLN2] (agonist, full agonist; pKi 9.2-10.2; human; PMID 12506116, 15649866, 18434306)
2. Endogenous: relaxin-1 [RLN1] (agonist, full agonist; pEC50 8.8; human; PMID 16411781)
3. Endogenous: relaxin-3 [RLN3] (agonist, full agonist; pKi 7.5-8.0; human; PMID 12506116, 15649866)
4. (B7-33)H2 (agonist, full agonist; pKi 5.5; human; PMID 30155023, 32295457)
5. A(4-24)(B7-24)H2 (agonist, full agonist; pEC50 8.2; human; PMID 21878627)
6. A(4-24)(B7-24)H2 (agonist, full agonist; pKd 7.0; human; PMID 21878627)
7. A(4-24)(F23A)H2 (agonist, full agonist; pEC50 9.8; human; PMID 23024363)
8. A(4-24)(F23A)H2 (agonist, full agonist; pKi 9.2; human; PMID 23024363)
9. INSL3 [INSL3] (agonist, full agonist; pKi 5.7; human; PMID 23303914)
10. LY3540378 (agonist; pKd 8.7; mouse; PMID 36780899)
11. LY3540378 (agonist; pKd 10.1; human; PMID 36780899)
12. LY3540378 (agonist; pKd 10.4; monkey; PMID 36780899)
13. Nanoluciferase-labelled relaxin (agonist; human; PMID 26767372)
14. R2R01 (agonist; pEC50 10.0; human; PMID 38450758)
15. SA10SC-RLX (agonist; pEC50 9.7; human; PMID 33555858, 36443381)
16. SE301 (agonist; pEC50 8.2; human; PMID 39134056)
17. TamRLX (agonist; pEC50 9.1; human; PMID 30594862)
18. [125I]relaxin (human) (agonist, full agonist; human)
19. [33P]relaxin (human) (agonist, full agonist; pKd 9.3-9.7; human; PMID 12506116, 15649866)
20. compound 54 (agonist, full agonist; pEC50 7.9; human; PMID 33555858)
21. europium-labelled relaxin (agonist; pKd 9.3; human; PMID 22425984)
22. europium-labelled relaxin (agonist, full agonist; pKd 9.0; human; PMID 19343240)
23. pexerelgon (agonist; pEC50 7.8; human; PMID 38502782)
24. pexerelgon (agonist; pEC50 6.3; mouse; PMID 38502782)
25. pexerelgon (agonist; pEC50 5.3; rat; PMID 38502782)
26. relaxin [RLN2] (agonist, full agonist; pEC50 10.4; human; PMID 18434306)
27. relaxin [RLN] (agonist, full agonist; pKd 9.1; human; PMID 15649866)
28. relaxin [Rln1] (agonist, full agonist; pKd 7.3; human; PMID 15649866)
29. relaxin [RLN] (agonist, full agonist; pKd 9.4; human; PMID 15649866)
30. ML290 (allosteric modulator, biased agonist; pEC50 7.0; human; PMID 23764525, 23905199, 28592882)
31. B-R13/17K H2 relaxin (antagonist; pKi 5.0-6.3; human; PMID 20043231, 24812057)
32. B-R13/17K H2 relaxin (antagonist; pIC50 5.7-6.7; human; PMID 20043231, 24812057)
33. B-R13HR H2 relaxin (antagonist; pKi 7.4; human; PMID 37200817)

Rank order of potency: relaxin = relaxin-1 > relaxin-3 (Human)